Organism: Thermus thermophilus (strain ATCC BAA-163 / DSM 7039 / HB27)

Member: Elongation factor P, gene efp (TT_C0760), UniProt Q72JL2
  Location: Cytoplasm
  Function: Involved in peptide bond synthesis. Stimulates efficient translation and peptide-bond synthesis on native or reconstituted 70S ribosomes in vitro. Probably functions indirectly by altering the affinity of the ribosome for aminoacyl-tRNA, thus increasing their reactivity as acceptors for peptidyl transferase.
  Evidence for the pathway: by sequence model

Pathway: polypeptide chain elongation (protein biosynthesis) in Thermus thermophilus (strain ATCC BAA-163 / DSM 7039 / HB27).
